Gpr19 (MGI:MGI:892973)
GO-CAM causal activity model. Organism: Mus musculus.

Other statements:
- Gpr19 (located in cilium (part of hippocampal neuron)) [PMID 28154160]
- Gpr19 (located in cilium) [PMID 28154160]